Reaction: 3(S)-hydroxy-5Z,8Z-tetradecadienoyl-CoA = Trans-2-Cis,Cis-5,8-Tetradecatrienoyl Coenzyme A + H2O
Mass and charge balanced.
Compounds:
- 3(S)-hydroxy-5Z,8Z-tetradecadienoyl-CoA (MNXM166068; biggM:CE2417), C35H54N7O18P3S, charge -4, SMILES CCCCC/C=C\C/C=C\CC(O)CC(=O)SCCNC(=O)OCNC(=O)C(O)C(C)(C)CCP(=O)([O-])OP(=O)([O-])OCC1O[C@H](N2C=NC3=C2N=CN=C3N)C(O)C1OP(=O)([O-])[O-]
- Trans-2-Cis,Cis-5,8-Tetradecatrienoyl Coenzyme A (MNXM744479; biggM:CE2432), C35H52N7O17P3S, charge -4, SMILES CCCCC/C=C\C/C=C\C/C=C/C(=O)SCCNC(=O)CCNC(=O)C(O)C(C)(C)COP(=O)([O-])OP(=O)([O-])OCC1O[C@H](N2C=NC3=C2N=CN=C3N)C(O)C1OP(=O)([O-])[O-]
- H2O (WATER; mnx:WATER), H2O, charge 0, SMILES [H]O[H]

The same reaction in each source database:
- BiGG: 3(S)-hydroxy-5Z,8Z-tetradecadienoyl-CoA = H2O H2O + Trans-2-Cis,Cis-5,8-Tetradecatrienoyl Coenzyme A

Names: Enoyl Coenzyme A Hydratase

Source identifiers: BiGG RE1521M, BiGG RE1521X
MetaNetX MNXR162459
